MRPL46: pathway-derived functional interactions
Reactome functional interaction network. Organism: Homo sapiens.

MRPL46 is acted on by [catalysis, same complex, shared input] AURKAIP1, CHCHD1, DAP3, ERAL1, KGD4, MRPS10, MRPS11, MRPS12, MRPS14, MRPS15, MRPS16, MRPS17, MRPS18A, MRPS18B, MRPS18C, MRPS2, MRPS21, MRPS22, MRPS23, MRPS24, MRPS25, MRPS26, MRPS27, MRPS28, MRPS30, MRPS31, MRPS33, MRPS34, MRPS35, MRPS5, MRPS6, MRPS7, MRPS9, PTCD3.
MRPL46 is acted on by [catalysis, shared input] MTIF2, MTIF3.
MRPL46 is functionally linked, without direction, to [same complex, shared input] GFM1, GFM2, MRPL58, MRRF, MTRF1L, TUFM.
MRPL46 is functionally linked, without direction, to [same complex] GADD45GIP1, MRPL1, MRPL10, MRPL11, MRPL12, MRPL13, MRPL14, MRPL15, MRPL16, MRPL17, MRPL18, MRPL19, MRPL2, MRPL20, MRPL21, MRPL22, MRPL23, MRPL24, MRPL27, MRPL28, MRPL3, MRPL30, MRPL32, MRPL33, MRPL34, MRPL35, MRPL36, MRPL37, MRPL38, MRPL39, MRPL4, MRPL40, MRPL41, MRPL42, MRPL43, MRPL44, MRPL45, MRPL47, MRPL48, MRPL49, MRPL50, MRPL51, MRPL52, MRPL53, MRPL54, MRPL55, MRPL57, MRPL9, OXA1L.